Caption: Metabolic and genotoxic roles of oral Streptococcus species associated with oral cancer. (a) The impact of Warburg effect. Proliferating cancer cells display increased glucose consumption and lactate production, reducing pH and compromising immune cell function. This acidic, immunosuppressed microenvironment increases cancer cell survival and favors colonization with opportunistic/pathogenic Streptococcus species. Mixed acid fermentation by these pathogens further acidifies the environment, enforcing tumor growth and microbial persistence through biofilm development. (b) Commensal Streptococcus (Mitis Group) generate H2O2, which stimulates the JNK pathway and triggers mitochondrial apoptosis via cytochrome c release and caspase-3 activation. This suppresses NF-κB signaling and downstream inflammatory cytokines, implying a protective, pro-apoptotic function against tumorigenesis. (c) Ethanol metabolism by the viridans group Streptococcus results in the accumulation of acetaldehyde, which disrupts the expression of tumor suppressor genes, induces bulky DNA adducts, and inhibits DNA repair and methylation. These genotoxic actions lead to the accumulation of mutations, which stimulate oral carcinogenesis and tumor growth. Created using BioRender
Paper: Streptococcus spp. in oral cancer: host-microbe interactions, mechanistic insights, and diagnostic implications. Srikrishna Kedlaya Herga, et al. Front Cell Infect Microbiol. 2025 Nov 24;15(NA). PMC12682757, F4
Pathway figure: Metabolic and genotoxic roles of oral Streptococcus species associated with oral cancer
